ModelSEED model template for human. Each reaction is followed by the functional roles that bring it into a model.

NADH + O2 + 3 H+ + Anthranilate <=> NAD + CO2 + NH3 + Catechol (rxn00594; conditional)
NADPH + O2 + 3 H+ + Anthranilate <=> NADP + CO2 + NH3 + Catechol (rxn00595; conditional)
NADPH + O2 + 2 H+ + Anthranilate <=> NADP + NH3 + 2,3-Dihydroxybenzoate (rxn00722; conditional)
H+ + 2,3-Dihydroxybenzoate <=> CO2 + Catechol (rxn00592; conditional)
ATP + CoA + Anthranilate <=> PPi + AMP + Anthranilyl-CoA (rxn00723; conditional)
2 NADH + O2 + 2 H+ + Anthranilyl-CoA <=> H2O + 2 NAD + 2-Amino-5-oxo-cyclohex-1-enecarboxy-CoA (rxn02808; conditional)
2 H2O + H+ + 2-Amino-5-oxo-cyclohex-1-enecarboxy-CoA <=> CoA + CO2 + NH3 + 1,4-Cyclohexanedione (rxn03835; gapfilling)
H2O + Benzoyl phosphate <=> Phosphate + H+ + Benzoate (rxn01034; conditional)
NADPH + O2 + H+ + Benzoate => H2O + NADP + 4-Hydroxybenzoate (rxn00959; conditional)
H+ + 4-Hydroxybenzoate <=> CO2 + Phenol (rxn00921; conditional)
NADPH + O2 + H+ + Phenol <=> H2O + NADP + Catechol (rxn00586; conditional)
H+ + Benzoylformate <=> CO2 + Benzaldehyde (rxn01294; conditional)
NADH + O2 + 2 H+ + ABEE <=> H2O + NAD + CO2 + p-Aminophenol (rxn01863; conditional)
NADPH + O2 + 2 H+ + ABEE <=> H2O + NADP + CO2 + p-Aminophenol (rxn01864; conditional)
H+ + 4-Hydroxybenzoylformate <=> CO2 + p-Hydroxybenzaldehyde (rxn01933; conditional)
H2O + 4-Nitrophenyl phosphate => Phosphate + PNP (rxn02166; conditional)
  requires: Alkaline phosphatase (EC 3.1.3.1)
NADH + O2 + H+ + PNP <=> H2O + NAD + 4-Nitrocatechol (rxn02165; conditional)
Pyrogallol <=> Phloroglucinol (rxn02992; conditional)
  requires: pyrogallol hydroxytransferase (EC 1.97.1.2)
2-Hydroxy-2-hydropyrone-4,6-dicarboxylate <=> 4-Carboxy-2-hydroxymuconate semialdehyde (rxn03097; conditional)
NAD + 2-Hydroxy-2-hydropyrone-4,6-dicarboxylate <=> NADH + H+ + 2-Pyrone-4,6-dicarboxylate (rxn02981; conditional)
  requires: 2-hydroxy-4-carboxymuconate semialdehyde hemiacetal dehydrogenase (EC 1.1.1.312)
H2O + 2-Pyrone-4,6-dicarboxylate <=> H+ + 4-Carboxy-2-hydroxyhexa-2,4-dienedioate (rxn02980; conditional)
O2 + 4-Sulfocatechol <=> 2 H+ + 3-Sulfomuconate (rxn03590; gapfilling)
H+ + 3-Sulfomuconate <=> 4-Sulfolactone (rxn03695; conditional)
H2O + 4-Sulfolactone <=> H+ + Sulfite + Maleylacetate (rxn03720; gapfilling)
NADP + Dihydrophloroglucinol <=> NADPH + Phloroglucinol (rxn03619; conditional)
o-Aminophenol <=> N-Hydroxyarylamine (rxn03684; conditional)
NADH + 2 H+ + Hydroxybenzoquinone <=> NAD + Hydroxyquinol (rxn03699; conditional)
  requires: 2-hydroxy-1,4-benzoquinone reductase (EC 1.6.5.7)
NADPH + H+ + Nitrobenzol <=> H2O + NADP + Nitrosobenzene (rxn03701; conditional)
NADPH + H+ + Nitrosobenzene <=> NADP + N-Hydroxyarylamine (rxn03700; conditional)
O2 + o-Aminophenol <=> 2-Aminomuconate semialdehyde (rxn03705; gapfilling)
H2O + DNTP <=> H+ + PNP + DETP (rxn03721; conditional)
NADPH + O2 + H+ + PNP <=> H2O + NADP + Nitrite + Chinone (rxn03571; conditional)
NADPH + H+ + Chinone <=> NADP + Quinol (rxn03558; conditional)
  requires: p-benzoquinone reductase (NADPH) (EC 1.6.5.6)
NADPH + O2 + H+ + Quinol <=> H2O + NADP + Hydroxyquinol (rxn04666; conditional)
H2O + Aminoparathion <=> H+ + p-Aminophenol + DETP (rxn03781; gapfilling)
H2O + DETP <=> H+ + H2S + Diethylphosphoric acid (rxn03782; gapfilling)
H2O + Paraoxon <=> H+ + PNP + Diethylphosphoric acid (rxn03837; conditional)
2 H2O + Cyanobenzene <=> NH3 + Benzoate (rxn03870; conditional)
ATP + CoA + Benzoate <=> PPi + AMP + Benzoyl-CoA (rxn01035; conditional)
  requires: benzoate---CoA ligase (EC 6.2.1.25)
H2O + Cyanobenzene <=> Benzamide (rxn03875; conditional)
H2O + Benzamide => NH3 + Benzoate (rxn03869; conditional)
  requires: Aliphatic amidase amiE (EC 3.5.1.4)
2 NADPH + 2 H+ + o-Nitrobenzoate <=> H2O + 2 NADP + o-Hydroxylaminobenzoate (rxn07541; conditional)
o-Hydroxylaminobenzoate <=> 3-Hydroxyanthranilate (rxn07544; conditional)
ATP + CoA + Cyclopropanecarboxylate <=> ADP + Phosphate + Cyclopropanecarboxyl-CoA (rxn07619; conditional)
H2O + Dihydrophloroglucinol <=> 3-Hydroxy-5-oxohexanoate (rxn07622; conditional)
Acetyl-CoA + 3-Hydroxy-5-oxohexanoate <=> Acetate + 3-Hydroxy-5-oxohexanoyl-CoA (rxn07623; conditional)
CoA + 3-Hydroxy-5-oxohexanoyl-CoA <=> Acetyl-CoA + (S)-3-Hydroxybutyryl-CoA (rxn07624; conditional)
(S)-3-Hydroxybutyryl-CoA <=> H2O + Crotonyl-CoA (rxn02167; conditional)
  requires: Enoyl-CoA hydratase (EC 4.2.1.17)
Cyclopropanecarboxyl-CoA <=> Crotonyl-CoA (rxn07620; conditional)
NADPH + O2 + H+ + Thiobenzamide <=> H2O + NADP + Thiobenzamide S-oxide (rxn07627; conditional)
NADPH + O2 + Thiobenzamide S-oxide <=> H2O + NADP + Thiobenzamide S,S-dioxide (rxn07628; conditional)
O2 + 2,2',3-Trihydroxy-3'-methoxy-5,5'-dicarboxybiphenyl => H+ + 4-[2-(5-Carboxy-2-hydroxy-3-methoxyphenyl)-2-oxoethylidene]-2-hydroxy-2-pentenedioate (rxn16136; gapfilling)
H2O + 4-[2-(5-Carboxy-2-hydroxy-3-methoxyphenyl)-2-oxoethylidene]-2-hydroxy-2-pentenedioate => H+ + 4-Methylene-2-oxoglutarate + 5-Carboxyvanillic acid (rxn16137; gapfilling)
2 NADH + 2 H+ + 3-Nitrophenol <=> H2O + 2 NAD + 3-Hydroxyaminophenol (rxn16148; gapfilling)
3-Hydroxyaminophenol <=> Aminohydroquinone (rxn04795; conditional)
H2O + H+ + Aminohydroquinone <=> NH3 + Hydroxyquinol (rxn16147; gapfilling)
ATP + CoA + 4-Hydroxybenzoate <=> PPi + AMP + 4-Hydroxybenzoyl-CoA (rxn00964; conditional)
2 NADPH + O2 + 2 H+ + Anthranilyl-CoA <=> H2O + 2 NADP + 2-Amino-5-oxo-cyclohex-1-enecarboxy-CoA (rxn02809; conditional)
NADP + 2-Hydroxy-2-hydropyrone-4,6-dicarboxylate <=> NADPH + H+ + 2-Pyrone-4,6-dicarboxylate (rxn02982; conditional)
  requires: 2-hydroxy-4-carboxymuconate semialdehyde hemiacetal dehydrogenase (EC 1.1.1.312)
4-Carboxy-2-hydroxy-6-methoxy-6-oxohexa-2,4-dienoate => Methanol + 2-Pyrone-4,6-dicarboxylate (rxn16134; gapfilling)
H2O + 4-Carboxy-2-hydroxy-6-methoxy-6-oxohexa-2,4-dienoate <=> H+ + Methanol + 4-Carboxy-2-hydroxyhexa-2,4-dienedioate (rxn16133; gapfilling)
H2O + CO2 + Phenylphosphate <=> Phosphate + H+ + 4-Hydroxybenzoate (rxn03882; conditional)
H2O + ATP + Phenol <=> Phosphate + AMP + 2 H+ + Phenylphosphate (rxn12009; conditional)
3-Hydroxyaminophenol => 4-Aminocatechol (rxn16144; gapfilling)
H2O + H+ + 4-Aminocatechol <=> NH3 + Hydroxyquinol (rxn16145; gapfilling)
H2O + 2-Pyrone-4,6-dicarboxylate <=> H+ + 4-Oxalomesaconate (rxn23791; gapfilling)

These steps belong to the pathway Aminobenzoate degradation.